5-aminoimidazole ribonucleotide biosynthesis II

Organism: Mus musculus
Source: MouseCyc (gene list; steps from MetaCyc)

Reaction steps:
1. 5-phospho-α-D-ribose 1-diphosphate + L-glutamine + H2O => 5-phospho-β-D-ribosylamine + diphosphate + L-glutamate (EC 2.4.2.14; PRPPAMIDOTRANS-RXN)
2. 5-phospho-β-D-ribosylamine + ATP + glycine => H+ + ADP + phosphate + N1-(5-phospho-β-D-ribosyl)glycinamide (EC 6.3.4.13; GLYRIBONUCSYN-RXN)
3. N1-(5-phospho-β-D-ribosyl)glycinamide + formate + ATP => H+ + N2-formyl-N1-(5-phospho-β-D-ribosyl)glycinamide + ADP + phosphate (EC 6.3.1.21; GARTRANSFORMYL2-RXN)
4. ATP + N2-formyl-N1-(5-phospho-β-D-ribosyl)glycinamide + L-glutamine + H2O => H+ + L-glutamate + ADP + phosphate + 2-(formamido)-N1-(5-phospho-β-D-ribosyl)acetamidine (EC 6.3.5.3; FGAMSYN-RXN)
5. ATP + 2-(formamido)-N1-(5-phospho-β-D-ribosyl)acetamidine => H+ + ADP + phosphate + 5-amino-1-(5-phospho-β-D-ribosyl)imidazole (EC 6.3.3.1; AIRS-RXN)

Genes (4): Ppat, Ifnar1, Pfas, Gart

Identifier: PWY-6122
Pathway class: 5-Aminoimidazole Ribonucleotide Biosynthesis
Part of: superpathway of purine nucleotides de novo biosynthesis II; superpathway of 5-aminoimidazole ribonucleotide biosynthesis
Expected taxonomic range: Archaea; Bacteria
